Biomass and maintenance functions in Yersinia pestis CO92
Subsystem of iPC815, a genome-scale metabolic model of Yersinia pestis CO92. It holds 3 reactions and 1 gene.

reaction | equation | compartment | EC | gene rule | PMID
Nucleoside-triphosphatase (ATP) | ATP + H2O => ADP + H+ + Phosphate | cytosol | 3.6.1.5, 3.6.3.34, 3.6.3.20, 3.6.3.53, 3.6.3.8, 3.6.3.32, 3.6.4.12, 3.6.3.48, 3.6.3.40, 3.6.3.9, 3.6.3.23, 3.6.3.22, 3.6.3.54, 3.6.3.1, 3.6.1.8, 3.6.3.29, 3.6.3.17, 3.6.3.50, 3.6.3.39, 3.6.3.19, 3.6.3.4, 3.6.3.35, 3.6.3.16, 3.6.4.4, 3.6.3.37, 3.6.4.8, 3.6.3.31, 3.6.3.6, 3.6.4.5, 3.6.3.52, 3.6.3.2, 3.6.3.14, 3.6.3.51, 3.6.3.25, 3.6.3.38, 3.6.3.33, 3.6.3.43, 3.6.4.10, 3.6.4.13, 3.6.3.3, 3.6.3.10, 3.6.3.24, 3.6.3.44, 3.6.3.15, 3.6.3.5, 3.6.1.3, 3.6.1.15, 3.6.4.2, 3.6.4.3, 3.6.3.42, 3.6.3.11, 3.6.3.28, 3.6.3.30, 3.6.4.1, 3.6.4.11, 3.6.3.47, 3.6.4.6, 3.6.3.36, 3.6.3.21, 3.6.3.12, 3.6.3.18, 3.6.3.26, 3.6.3.27, 3.6.3.7, 3.6.4.9, 3.6.4.7, 3.6.3.46, 3.6.3.41, 3.6.3.49 | rsgA [YPO0365] | -
25C biomass | 0.05 5-Methyltetrahydrofolate [cytosol] + 5e-05 Acetyl-CoA [cytosol] + 0.931 L-Alanine [cytosol] + 0.001 AMP [cytosol] + 0.25 L-Arginine [cytosol] + 0.26 L-Asparagine [cytosol] + 0.32 L-Aspartate [cytosol] + 45.7318 ATP [cytosol] + 0.0011 Cardiolipin (tetratetradecanoyl, n-C14:0) [periplasm] + 0.002 Cardiolipin (tetrahexadecanoyl, n-C16:0) [periplasm] + 0.0028 Cardiolipin (tetrahexadec-9-enoyl, n-C16:1) [periplasm] + 0.002 Cardiolipin (tetraoctadec-11-enoyl, n-C18:1) [periplasm] + 6e-06 CoA [cytosol] + 0.126 CTP [cytosol] + 0.073 L-Cysteine [cytosol] + 0.0247 DATP [cytosol] + 0.0254 DCTP [cytosol] + 0.0254 DGTP [cytosol] + 0.0247 DTTP [cytosol] + 1e-05 FAD [cytosol] + 0.27 L-Glutamine [cytosol] + 0.31 L-Glutamate [cytosol] + 0.91 Glycine [cytosol] + 0.154 Glycogen [cytosol] + 0.203 GTP [cytosol] + 45.5608 H2O [cytosol] + 0.12 L-Histidine [cytosol] + 0.39 L-Isoleucine [cytosol] + 0.69 L-Leucine [cytosol] + 0.001 LPS with hexaacyl lipidA [cytosol] + 0.001 LPS with pentaacyl lipidA [cytosol] + 0.002 LPS with tetraacyl lipidA [cytosol] + 0.25 L-Lysine [cytosol] + 0.14 L-Methionine [cytosol] + 0.00215 NAD+ [cytosol] + 5e-05 NADH [cytosol] + 0.00013 NADP+ [cytosol] + 0.0004 NADPH [cytosol] + 0.0064 Phosphatidylethanolamine (ditetradecanoyl, n-C14:0) [periplasm] + 0.011 Phosphatidylethanolamine (dihexadecanoyl, n-C16:0) [periplasm] + 0.016 Phosphatidylethanolamine (dihexadec-9enoyl, n-C16:1) [periplasm] + 0.011 Phosphatidylethanolamine (dioctadec-11-enoyl, n-C18:1) [periplasm] + 0.0008 Phosphatidylglycerol (ditetradecanoyl, n-C14:0) [periplasm] + 0.0014 Phosphatidylglycerol (dihexadecanoyl, n-C16:0) [periplasm] + 0.002 Phosphatidylglycerol (dihexadec-9-enoyl, n-C16:1) [periplasm] + 0.0014 Phosphatidylglycerol (dioctadec-11-enoyl, n-C18:1) [periplasm] + 0.19 L-Phenylalanine [cytosol] + 0.32 L-Proline [cytosol] + 0.035 Putrescine [cytosol] + 0.52 L-Serine [cytosol] + 0.007 Spermidine [cytosol] + 3e-06 Succinyl-CoA [cytosol] + 0.38 L-Threonine [cytosol] + 0.053 L-Tryptophan [cytosol] + 0.13 L-Tyrosine [cytosol] + 0.003 UDPglucose [cytosol] + 0.136 UTP [cytosol] + 0.5 L-Valine [cytosol] => 45.5608 ADP [cytosol] + 45.5603 H+ [cytosol] + 45.5628 Phosphate [cytosol] + 0.7302 Diphosphate [cytosol] | several | - | - | -
37C biomass | 0.05 5-Methyltetrahydrofolate [cytosol] + 5e-05 Acetyl-CoA [cytosol] + 0.931 L-Alanine [cytosol] + 0.001 AMP [cytosol] + 0.25 L-Arginine [cytosol] + 0.26 L-Asparagine [cytosol] + 0.32 L-Aspartate [cytosol] + 45.7318 ATP [cytosol] + 0.00086 Cardiolipin (tetratetradecanoyl, n-C14:0) [periplasm] + 0.0025 Cardiolipin (tetrahexadecanoyl, n-C16:0) [periplasm] + 0.0011 Cardiolipin (tetrahexadec-9-enoyl, n-C16:1) [periplasm] + 0.00081 Cardiolipin (tetraoctadec-11-enoyl, n-C18:1) [periplasm] + 6e-06 CoA [cytosol] + 0.126 CTP [cytosol] + 0.073 L-Cysteine [cytosol] + 0.0247 DATP [cytosol] + 0.0254 DCTP [cytosol] + 0.0254 DGTP [cytosol] + 0.0247 DTTP [cytosol] + 1e-05 FAD [cytosol] + 0.27 L-Glutamine [cytosol] + 0.31 L-Glutamate [cytosol] + 0.91 Glycine [cytosol] + 0.154 Glycogen [cytosol] + 0.203 GTP [cytosol] + 45.5608 H2O [cytosol] + 0.12 L-Histidine [cytosol] + 0.39 L-Isoleucine [cytosol] + 0.69 L-Leucine [cytosol] + 0.004 LPS with tetraacyl lipidA [cytosol] + 0.25 L-Lysine [cytosol] + 0.14 L-Methionine [cytosol] + 0.00215 NAD+ [cytosol] + 5e-05 NADH [cytosol] + 0.00013 NADP+ [cytosol] + 0.0004 NADPH [cytosol] + 0.0058 Phosphatidylethanolamine (ditetradecanoyl, n-C14:0) [periplasm] + 0.017 Phosphatidylethanolamine (dihexadecanoyl, n-C16:0) [periplasm] + 0.0073 Phosphatidylethanolamine (dihexadec-9enoyl, n-C16:1) [periplasm] + 0.0054 Phosphatidylethanolamine (dioctadec-11-enoyl, n-C18:1) [periplasm] + 0.00088 Phosphatidylglycerol (ditetradecanoyl, n-C14:0) [periplasm] + 0.0025 Phosphatidylglycerol (dihexadecanoyl, n-C16:0) [periplasm] + 0.0011 Phosphatidylglycerol (dihexadec-9-enoyl, n-C16:1) [periplasm] + 0.00082 Phosphatidylglycerol (dioctadec-11-enoyl, n-C18:1) [periplasm] + 0.19 L-Phenylalanine [cytosol] + 0.32 L-Proline [cytosol] + 0.035 Putrescine [cytosol] + 0.52 L-Serine [cytosol] + 0.007 Spermidine [cytosol] + 3e-06 Succinyl-CoA [cytosol] + 0.38 L-Threonine [cytosol] + 0.053 L-Tryptophan [cytosol] + 0.13 L-Tyrosine [cytosol] + 0.003 UDPglucose [cytosol] + 0.136 UTP [cytosol] + 0.5 L-Valine [cytosol] => 45.5608 ADP [cytosol] + 45.5603 H+ [cytosol] + 45.5628 Phosphate [cytosol] + 0.7302 Diphosphate [cytosol] | several | - | - | -